Understanding the Role of Histone Deacetylase and their Inhibitors in Neurodegenerative Disorders: Current Targets and Future Perspective
Understanding the Role of Histone Deacetylase and their Inhibitors in Neurodegenerative Disorders: Current Targets and Future Perspective. Vishal Kumar, et al. Curr Neuropharmacol. 2022 Jan 10;20(1):158-178. PMC9199543, F3

HDACs and SIRTs mediated pathological mechanism of Parkinson disease. Histone proteins present in nucleus accumbens and cortex causes activation of COX-1. Gene (ptgs1, Prostaglandin-Endoperoxide Synthase 1) causes neuroinflammation through NF-kβ signalling pathway.

Automatic matches of the figure's words to Homo sapiens gene names (unchecked): BDNF, MTOR, HDAC1, HDAC2, SIRT2, PTGS1, MT-CO1
Automatic matches of the figure's words to Mus musculus gene names (unchecked): Bdnf, Mtor, Hdac1, Hdac2, Sirt2, Ptgs1, mt-Co1
